Interaction network showing the mutual involvement of DEPs from SACS KO model and ARSACS patients in Engulfment of Cells (A) and Synaptogenesis Signaling Pathway (B)
Functional Network Profiles in ARSACS Disclosed by Aptamer-Based Proteomic Technology. Federica Morani, et al. Front Neurol. 2020;11:603774. PMC7873355, F3

Interaction network showing the mutual involvement of DEPs from SACS KO model and ARSACS patients in Engulfment of Cells (A) and Synaptogenesis Signaling Pathway (B). DEPs in patients are shown with green outlining while DEPs in the neuroblastoma model are shown with blue outlining. Only direct interaction between DEPs belonging to different models and involved in neurological disease was considered eligible (red arrows).

Possible Homo sapiens genes, matched automatically to the figure's text: APOE, MB, ICAM5, EPHB2, CP, SNCA, EPHA3, PER1, EFNB2
Possible Mus musculus genes, matched automatically to the figure's text: Apoe, Mb, Icam5, Ephb2, Cp, Snca, Epha3, Per1, Efnb2
